hoxb8a (ZFIN:ZDB-GENE-990415-108)
Organism: Danio rerio
Type: Gene Ontology causal activity model

Annotated activities:
- hoxb8a acts causally upstream of or within posterior lateral line neuromast primordium migration [PMID 24082091]
- hoxb8a acts causally upstream of or within cell population proliferation [PMID 24082091]